MNXR112683: geranylgeranyl-diphosphate:isopentenyl-diphosphate transferase (adding 2 isopentenyl units)

Reaction: 2 diphosphate + all-trans-hexaprenyl diphosphate = (2E,6E,10E)-geranylgeranyl diphosphate + 2 isopentenyl diphosphate
Mass and charge balanced.
Compounds:
- diphosphate (MNXM11; chebi:33019), HO7P2, charge -3, SMILES [H]OP(=O)([O-])OP(=O)([O-])[O-]
- all-trans-hexaprenyl diphosphate (MNXM726465; chebi:58179), C30H49O7P2, charge -3, SMILES CC(C)=CCC/C(C)=C/CC/C(C)=C/CC/C(C)=C/CC/C(C)=C/CC/C(C)=C/COP(=O)([O-])OP(=O)([O-])[O-]
- (2E,6E,10E)-geranylgeranyl diphosphate (MNXM728266; chebi:58756), C20H33O7P2, charge -3, SMILES CC(C)=CCC/C(C)=C/CC/C(C)=C/CC/C(C)=C/COP(=O)([O-])OP(=O)([O-])[O-]
- isopentenyl diphosphate (MNXM83; chebi:128769), C5H9O7P2, charge -3, SMILES C=C(C)CCOP(=O)([O-])OP(=O)([O-])[O-]
EC numbers: 2.5.1.82 (hexaprenyl diphosphate synthase [geranylgeranyl-diphosphate specific])

The same reaction in each source database:
- KEGG R09246 (geranylgeranyl-diphosphate:isopentenyl-diphosphate transferase (adding 2 isopentenyl units)): Geranylgeranyl diphosphate + 2 Isopentenyl diphosphate <=> all-trans-Hexaprenyl diphosphate + 2 Diphosphate
- MetaCyc RXN-11485: geranylgeranyl diphosphate + 2 3-methylbut-3-en-1-yl diphosphate => all-trans-hexaprenyl diphosphate + 2 diphosphate
- Rhea 27555: 2 isopentenyl diphosphate + (2E,6E,10E)-geranylgeranyl diphosphate = all-trans-hexaprenyl diphosphate + 2 diphosphate
- ModelSEED rxn16107 (geranylgeranyl-diphosphate:isopentenyl-diphosphate transferase (adding 2 isopentenyl units); (all-E) hexaprenyl diphosphate synthase; (all-trans) hexaprenyl diphosphate synthase; HexPPs (ambiguous); HexPS(ambiguous); R09246; exaprenyl pyrophosphate synthase; hexaprenyl diphosphate synthase; hexaprenyl diphosphate synthase (ambiguous); hexaprenyl diphosphate synthase [geranylgeranyl-diphosphate specific]; hexaprenyl pyrophosphate synthase (ambiguous)): 2 Isopentenyldiphosphate + Geranylgeranyl diphosphate = 2 PPi + 2 H+ + all-trans-Hexaprenyl diphosphate
- ModelSEED rxn38340 (geranylgeranyl-diphosphate:isopentenyl-diphosphate transferase (adding 2 isopentenyl units); (all-E) hexaprenyl diphosphate synthase; (all-trans) hexaprenyl diphosphate synthase; HexPPs (ambiguous); HexPS(ambiguous); RXN-11485.d; exaprenyl pyrophosphate synthase; hexaprenyl diphosphate synthase; hexaprenyl diphosphate synthase (ambiguous); hexaprenyl diphosphate synthase [geranylgeranyl-diphosphate specific]; hexaprenyl pyrophosphate synthase (ambiguous)): 2 Isopentenyldiphosphate + Geranylgeranyl diphosphate = 2 PPi + 2 H+ + all-trans-Hexaprenyl diphosphate
